Polypeptide chain elongation in Chlorobaculum parvum (strain DSM 263 / NCIMB 8327) (Chlorobium vibrioforme subsp. thiosulfatophilum)

Class: Protein biosynthesis

Member: Elongation factor P, gene efp (Cpar_1879), UniProt B3QQR8
  Location: Cytoplasm
  Function: Involved in peptide bond synthesis. Stimulates efficient translation and peptide-bond synthesis on native or reconstituted 70S ribosomes in vitro. Probably functions indirectly by altering the affinity of the ribosome for aminoacyl-tRNA, thus increasing their reactivity as acceptors for peptidyl transferase.
  Evidence for the pathway: by sequence model
